MNXR152618: (3R)-3-hydroxydecanoyl-[acyl-carrier-protein] hydro-lyase

Reaction: (R)-3-hydroxydecanoyl-ACP = trans-Dec-2-enoyl-[acp] + H2O
Not balanced or not checked.
EC numbers: 2.3.1.-; 2.3.1.85 (fatty-acid synthase system); 2.3.1.86 (fatty-acyl-CoA synthase system); 4.2.1.59 (3-hydroxyacyl-[acyl-carrier-protein] dehydratase)

The same reaction in each source database:
- KEGG R04535 ((3R)-3-hydroxydecanoyl-[acyl-carrier-protein] hydro-lyase): (3R)-3-Hydroxydecanoyl-[acyl-carrier protein] <=> trans-Dec-2-enoyl-[acp] + H2O
